Glial cell differentiation
Organism: Homo sapiens. WikiPathways WP2276.
Classified as: neural cell; stem cell; neuronal stem cell; signaling pathway pertinent to development; glial cell; oligodendrocyte precursor cell; signaling pathway

Glial cells, consisting of microglia, astrocytes, and oligodendrocyte lineage cells as their major components, constitute a large fraction of the mammalian brain. Originally considered as purely non-functional glue for neurons, decades of research have highlighted the importance as well as further functions of glial cells. Source: 10.3389/fncel.2017.00024.

Proteins on this pathway have targeted assays available via the CPTAC Assay Portal

How the pathway is wired (the order is not curated; it follows the arrows of the diagram):
1. GAP43 -> Neural stem cell (PMID 12106454)
2. Hypoxia -| Glial cell differentiation (PMID 21953180)
3. Glial cell differentiation -> Glial cell differentiation
4. miR-206 (MIR206) -| TPPP (PMID 19606501)
5. TPPP -> Glial cell differentiation (PMID 19606501)
6. Axon myelination -> Axon myelination

Also drawn, without a connecting line: MBP; PLP1; MAG; CNP; MSN

Members (8): PLP1, CNP, TPPP, MIR206, GAP43, MSN, MBP, MAG

Diagram labels: Downregulation; Myelin proteins; Oligodendrocyte progenitor; Filopodia extension
References:
- Lehotzky A et al. (2010) Tubulin polymerization-promoting protein (TPPP/p25) is critical for oligodendrocyte differentiation. Glia. PMID 19606501
- Curtis R et al. (1991) Down-regulation of GAP-43 During Oligodendrocyte Development and Lack of Expression by Astrocytes In Vivo: Implications for Macroglial Differentiation. Eur J Neurosci. PMID 12106454
- Cai J et al. (2012) Mouse intermittent hypoxia mimicking apnoea of prematurity: effects on myelinogenesis and axonal maturation. J Pathol. PMID 21953180